Class: enzyme

Ligands:
CM-352 (inhibitor, inhibition; pIC50 7.8; human; PMID 25686022)
MMP13 tracer  [18F]5j (inhibitor, inhibition; pIC50 5.5; human; PMID 37158732)
marimastat (inhibitor, inhibition, non-selective; pIC50 7.2; human; PMID 37158732)

Target: MMP10
Family: M10: Matrix metallopeptidase
Genes: human MMP10; mouse Mmp10; rat Mmp10